A lipid-related gene of Homo sapiens (LIPID MAPS Proteome Database).

EC Number: 1.3.1.3
Summary: The enzyme encoded by this gene is responsible for the catalysis of the 5-beta-reduction of bile acid intermediates and steroid hormones carrying a delta(4)-3-one structure. Deficiency of this enzyme may contribute to hepatic dysfunction. Three transcript variants encoding different isoforms have been found for this gene. Other variants may be present, but their full-length natures have not been determined yet. [provided by RefSeq, Jul 2010]
Biophysicochemical Properties: Kinetic parameters: KM=2.7 uM for testosterone ;
Catalytic Activity: 17,21-dihydroxy-5-beta-pregnane-3,11,20-trione + NADP(+) = cortisone.
Catalytic Activity: 5-beta-cholestan-3-one + NADP(+) = cholest-4- en-3-one + NADPH.
Disease: Congenital bile acid synthesis defect 2 (CBAS2) [MIM
Enzyme Regulation: Subject to inhibition by high substrate concentrations. Inhibited by testosterone concentrations above 10 uM.
Function: Efficiently catalyzes the reduction of progesterone, androstenedione, 17-alpha-hydroxyprogesterone and testosterone to 5-beta-reduced metabolites. The bile acid intermediates 7- alpha,12-alpha-dihydroxy-4-cholesten-3-one and 7-alpha-hydroxy-4- cholesten-3-one can also act as substrates.
Similarity: Belongs to the aldo/keto reductase family.
Subcellular Location: Cytoplasm.
Tissue Specificity: Highly expressed in liver. Expressed in testis and weakly in colon.
KEGG pathways: Primary bile acid biosynthesis; Steroid hormone biosynthesis
BioCyc pathways: bile acid biosynthesis, neutral pathway
GO function: delta4-3-oxosteroid 5beta-reductase activity (IEA); steroid binding (TAS)
GO process: androgen metabolic process (IDA); bile acid biosynthetic process (IDA); bile acid catabolic process (IEA); bile acid metabolic process (TAS); C21-steroid hormone metabolic process (IDA); cholesterol catabolic process (IDA); digestion (IDA); oxidation-reduction process (IDA); small molecule metabolic process (TAS)
GO component: cytosol (IDA); extracellular vesicular exosome (IDA)
Domains: Aldo/keto reductase; Aldo/keto reductase subgroup; Aldo/keto reductase, conserved site; NADP-dependent oxidoreductase domain

This is AKR1D1, aldo-keto reductase family 1, member D1 (Homo sapiens).